Causal activity model. Organism: Danio rerio.

1. RNA binding, enabled by ddx39ab [PMID 29636379]
   input: kmt2a [PMID 29636379]
   part of: mRNA splicing, via spliceosome (input kmt2a) [PMID 29636379]

2. RNA binding, enabled by ddx39ab [PMID 29636379]
   input: kmt2ba [PMID 29636379]
   part of: mRNA splicing, via spliceosome (input kmt2ba) [PMID 29636379]

3. RNA binding, enabled by ddx39ab [PMID 29636379]
   input: kmt2bb [PMID 29636379]
   part of: mRNA splicing, via spliceosome (input kmt2bb) [PMID 29636379]

4. RNA binding, enabled by ddx39ab [PMID 29636379]
   input: kmt2ca [PMID 29636379]
   part of: mRNA splicing, via spliceosome (input kmt2ca) [PMID 29636379]

5. RNA binding, enabled by ddx39ab [PMID 29636379]
   input: kmt2cb [PMID 29636379]
   part of: mRNA splicing, via spliceosome (input kmt2cb) [PMID 29636379]

6. activity of ddx39ab [PMID 29636379]
   is causally upstream of step 7 (epigenetic regulation of gene expression) [PMID 29636379]

7. epigenetic regulation of gene expression
   input: myhz2 [PMID 29636379]
   part of: muscle cell differentiation [PMID 29636379]

8. activity of ddx39ab [PMID 29636379]
   is causally upstream of or within step 9 (epigenetic regulation of gene expression) [PMID 29636379]

9. epigenetic regulation of gene expression
   input: tnnt2d [PMID 29636379]
   part of: muscle cell differentiation [PMID 29636379]

10. activity of ddx39ab [PMID 29636379]
   is causally upstream of step 11 (epigenetic regulation of gene expression) [PMID 29636379]

11. epigenetic regulation of gene expression
   input: smyhc1 [PMID 29636379]
   part of: muscle cell differentiation [PMID 29636379]

12. activity of ddx39ab [PMID 29636379]
   is causally upstream of step 13 (epigenetic regulation of gene expression) [PMID 29636379]

13. epigenetic regulation of gene expression
   input: mylpfb [PMID 29636379]
   part of: muscle cell differentiation [PMID 29636379]

14. activity of ddx39ab [PMID 29636379]
   is causally upstream of step 15 (epigenetic regulation of gene expression) [PMID 29636379]

15. epigenetic regulation of gene expression
   input: cryaa [PMID 29636379]
   part of: lens fiber cell differentiation [PMID 29636379]

16. activity of ddx39ab [PMID 29636379]
   is causally upstream of step 17 (epigenetic regulation of gene expression) [PMID 29636379]

17. epigenetic regulation of gene expression
   input: myom1a [PMID 29636379]
   part of: muscle cell differentiation [PMID 29636379]

18. activity of ddx39ab [PMID 29636379]
   is causally upstream of step 19 (epigenetic regulation of gene expression) [PMID 29636379]

19. epigenetic regulation of gene expression
   input: nppa [PMID 29636379]
   part of: cardiac muscle cell differentiation [PMID 29636379]

20. activity of ddx39ab [PMID 29636379]
   is causally upstream of step 21 (epigenetic regulation of gene expression) [PMID 29636379]

21. epigenetic regulation of gene expression
   input: acta1b [PMID 29636379]
   part of: cardiac muscle cell differentiation [PMID 29636379]

22. activity of ddx39ab [PMID 29636379]
   is causally upstream of step 23 (epigenetic regulation of gene expression) [PMID 29636379]

23. epigenetic regulation of gene expression
   input: myod1 [PMID 29636379]
   part of: muscle cell differentiation [PMID 29636379]

24. activity of ddx39ab [PMID 29636379]
   is causally upstream of step 25 (epigenetic regulation of gene expression) [PMID 29636379]

25. epigenetic regulation of gene expression
   input: crygm2d10 [PMID 29636379]
   part of: lens fiber cell differentiation [PMID 29636379]

26. activity of ddx39ab [PMID 29636379]
   is causally upstream of step 27 (epigenetic regulation of gene expression) [PMID 29636379]

27. epigenetic regulation of gene expression
   input: bfsp1 [PMID 29636379]
   part of: lens fiber cell differentiation [PMID 29636379]

28. activity of ddx39ab [PMID 29636379]
   is causally upstream of step 29 (epigenetic regulation of gene expression) [PMID 29636379]

29. epigenetic regulation of gene expression
   input: lim2.4 [PMID 29636379]
   part of: lens fiber cell differentiation [PMID 29636379]

Gene products: acta1b, bfsp1, cryaa, crygm2d10, ddx39ab, kmt2a, kmt2ba, kmt2bb, kmt2ca, kmt2cb, lim2.4, myhz2, mylpfb, myod1, myom1a, nppa, smyhc1, tnnt2d

Model: ZDB-180418-14 - ddx39ab in myocyte and lens development